MNXR132063: mannan endo-1,4-beta-mannosidase

Reaction: hydrolyzed 1,4-beta-D-Mannan = 1,4-beta-D-Mannan + H2O
Not balanced or not checked.
Compounds:
- hydrolyzed 1,4-beta-D-Mannan (MNXM167943; sabiorkM:28840)
- 1,4-beta-D-Mannan (MNXM741563; sabiorkM:6238), C6H10O5*2, charge 0, SMILES [*]O[C@H]1[C@H](O)[C@H](O)[C@H]([*])O[C@@H]1CO
- H2O (WATER; mnx:WATER), H2O, charge 0, SMILES [H]O[H]
EC numbers: 3.2.1.78 (mannan endo-1,4-beta-mannosidase)

The same reaction in each source database:
- SABIO-RK 13476: H2O + 1,4-beta-D-Mannan = hydrolyzed 1,4-beta-D-Mannan
